# BTAF1
Organism: Homo sapiens
Identifier: O14981
Protein name: TATA-binding protein-associated factor 172

Regulation collected from pathway and interaction resources:
1. DRAP1 (Dr1-associated corepressor) activates BTAF1 [SIGNOR; PMID 15509807]

Intercellular roles and location: intracellular